Organism: Homo sapiens
Source: PhosphoSitePlus kinase-substrate dataset
Notation: residue and position, then seven residues on each side, with modifiable residues in lower case

Substrates (3):
- IRF3 (interferon regulatory factor 3): S173 PCPQPLRsPsLDNPt (in vivo)
- STK38 (serine/threonine kinase 38): S91 LGLEDFEsLkVIGRG in Pkinase (in vivo and in vitro)
- CTNNB1 (catenin beta 1): S675 QDykKRLsVELtsSL (in vitro)

Kinase: MAP3K2 (mitogen-activated protein kinase kinase kinase 2)
